Organism: Homo sapiens
Source: CORUM
Purification: affinity chromatography technology; coimmunoprecipitation
Reference: PMID 15001580

Subunits (4):
- CDC37 (cell division cycle 37, HSP90 cochaperone): Hsp90 co-chaperone Cdc37
- HSP90AA1 (heat shock protein 90 alpha family class A member 1): Heat shock protein HSP 90-alpha
- HSP90AB1 (heat shock protein 90 alpha family class B member 1): Heat shock protein HSP 90-beta
- MAP3K11 (mitogen-activated protein kinase kinase kinase 11): Mitogen-activated protein kinase kinase kinase 11

Complex: CDC37-HSP90AA1-HSP90AB1-MAP3K11 complex
MLK3 associates with Hsp90/p50(cdc37) through its catalytic domain in an activity-independent manner.
Functions: enzyme regulator activity; regulation of catalytic activity
